Organism: Chlamydia trachomatis serovar D (strain ATCC VR-885 / DSM 19411 / UW-3/Cx)

Member: Biotin carboxyl carrier protein of acetyl-CoA carboxylase, gene accB (CT_123), UniProt O84125
  Function: This protein is a component of the acetyl coenzyme A carboxylase complex; first, biotin carboxylase catalyzes the carboxylation of the carrier protein and then the transcarboxylase transfers the carboxyl group to form malonyl-CoA.
Member: Acyl carrier protein, gene acpP (CT_236), UniProt O84239
  Location: Cytoplasm
  Function: Carrier of the growing fatty acid chain in fatty acid biosynthesis.
  Evidence for the pathway: by sequence model
Member: 3-oxoacyl-[acyl-carrier-protein] reductase FabG, gene fabG (CT_237), UniProt P38004, EC 1.1.1.100
  a (3R)-hydroxyacyl-[ACP] + NADP(+) = a 3-oxoacyl-[ACP] + NADPH + H(+) [RHEA:17397]
Member: Beta-ketoacyl-[acyl-carrier-protein] synthase III, gene fabH (CT_239), UniProt O84242, EC 2.3.1.180
  malonyl-[ACP] + acetyl-CoA + H(+) = 3-oxobutanoyl-[ACP] + CO2 + CoA [RHEA:12080]
  Location: Cytoplasm
  Function: Catalyzes the condensation reaction of fatty acid synthesis by the addition to an acyl acceptor of two carbons from malonyl-ACP. Catalyzes the first condensation reaction which initiates fatty acid synthesis and may therefore play a role in governing the total rate of fatty acid production. Possesses both acetoacetyl-ACP synthase and acetyl transacylase activities. Its substrate specificity determines the biosynthesis of branched-chain and/or straight-chain of fatty acids.
  Evidence for the pathway: by sequence model

Pathway: fatty acid biosynthesis (lipid metabolism) in Chlamydia trachomatis serovar D (strain ATCC VR-885 / DSM 19411 / UW-3/Cx).
